Equation: (R)-pulegone + reduced [NADPH--hemoprotein reductase] + O2 = (R)-menthofuran + oxidized [NADPH--hemoprotein reductase] + 2 H2O + H(+)
Left side:
- (R)-pulegone [(+)-pulegone]: CHEBI:35596; formula C10H16O, charge 0; SMILES CC(C)=C1CC[C@@H](C)CC1=O
- reduced [NADPH--hemoprotein reductase]: GENERIC:11964; reactive part FMNH2 (CHEBI:57618)
- O2 [dioxygen]: CHEBI:15379; formula O2, charge 0; SMILES O=O
Right side:
- (R)-menthofuran [(+)-menthofuran]: CHEBI:6750; formula C10H14O, charge 0; SMILES Cc1coc2c1CC[C@@H](C)C2
- oxidized [NADPH--hemoprotein reductase]: GENERIC:11965; reactive part FMN (CHEBI:58210)
- H(+) [hydron]: CHEBI:15378; formula H, charge 1; SMILES [H+]
- 2 x H2O [water]: CHEBI:15377; formula H2O, charge 0; SMILES O
Reaction SMILES (left to right): CC(C)=C1CC[C@@H](C)CC1=O.CC1=C(C)C=C2C(=C1)NC1=C(NC(=O)NC1=O)N2C[C@H](O)[C@H](O)[C@H](O)COP(=O)([O-])[O-].O=O>>CC1=COC2=C1CC[C@@H](C)C2.CC1=C(C)C=C2C(=C1)/N=C1/C(=O)[N-]C(=O)N=C1N2C[C@H](O)[C@H](O)[C@H](O)COP(=O)([O-])[O-].[H]O[H].[H]O[H].[H+]
Status: approved, chemically balanced.

Enzymes curated in Swiss-Prot (1 proteins, 1 organisms):
- Mentha piperita (Peppermint) (Mentha aquatica x Mentha spicata): (Q947B7; experimental; PMID:11396930)

Literature: PMID:11396930, PMID:14623962

Enzyme classification: EC 1.14.14.143, (+)-menthofuran synthase
Gene Ontology function: GO:0052582 (+)-menthofuran synthase activity
Cross-references: MetaCyc 1.14.13.104-RXN; KEGG R08923
Rhea entry RHEA:25658.
